Reaction: beta-L-arabinopyranose (MNXM1369603) + NADP(+) (MNXM5) = L-arabinono-1,4-lactone (MNXM1674) + H(+) (MNXM1) + NADPH (MNXM738702)
Mass and charge balanced.
Compounds:
- beta-L-arabinopyranose (MNXM1369603; chebi:40886), C5H10O5, charge 0, SMILES O[C@@H]1[C@@H](O)[C@@H](O)OC[C@@H]1O
- NADP(+) (MNXM5; chebi:58349), C21H25N7O17P3, charge -3, SMILES NC(=O)C1=CC=C[N+]([C@@H]2O[C@H](COP(=O)([O-])OP(=O)([O-])OC[C@H]3O[C@@H](N4C=NC5=C4N=CN=C5N)[C@H](OP(=O)([O-])[O-])[C@@H]3O)[C@@H](O)[C@H]2O)=C1
- L-arabinono-1,4-lactone (MNXM1674; chebi:17100), C5H8O5, charge 0, SMILES O=C1O[C@@H](CO)[C@H](O)[C@H]1O
- H(+) (MNXM1; mnx:PROTON), H, charge 1, SMILES [H+]
- NADPH (MNXM738702; chebi:57783), C21H26N7O17P3, charge -4, SMILES NC(=O)C1=CN([C@@H]2O[C@H](COP(=O)([O-])OP(=O)([O-])OC[C@H]3O[C@@H](N4C=NC5=C4N=CN=C5N)[C@H](OP(=O)([O-])[O-])[C@@H]3O)[C@@H](O)[C@H]2O)C=CC1

The same reaction in each source database:
- ModelSEED: NADP + beta-L-arabinopyranose = NADPH + H+ + L-Arabinono-1,4-lactone

Names: RXN-8774.c.metaexp.BETA-L-ARABINOSE_NADP_NADPH; L-arabinose 1-dehydrogenase
EC numbers: 1.1.1.46 (L-arabinose 1-dehydrogenase)
Source identifiers: ModelSEED rxn37368
MetaNetX MNXR182300
